A drug

## Properties
Formula: C15H21N3O3S
Exact mass: 323.1304
Mol weight: 323.41

## Efficacy
Antidiabetic, Hypoglycemic, Sulfonylurea receptor agonist

## Targets
ABCC8 (SUR1)

## Pathways of the targets
ABC transporters (hsa02010)
Insulin secretion (hsa04911)
Type II diabetes mellitus (hsa04930)

## Class
Antidiabetic agent
DG01508  Sulfonylurea receptor agonist
DG01734  Sulfonylurea
DG02044  Hypoglycemic agent
DG01734  Sulfonylurea

This drug is Gliclazide (JP18/INN).
KEGG drug D01599
Also called: Glimicron (TN)

## Classification
Anatomical Therapeutic Chemical (ATC) classification > A ALIMENTARY TRACT AND METABOLISM > A10 DRUGS USED IN DIABETES > A10B BLOOD GLUCOSE LOWERING DRUGS, EXCL. INSULINS > A10BB Sulfonylureas > A10BB09 Gliclazide
Therapeutic category of drugs in Japan > 3  Agents affecting metabolism > 39  Other agents affecting metabolism > 396  Antidiabetic agents > 3961  Sulfonylureas
Drug groups > Antidiabetic agent > DG01508  Sulfonylurea receptor agonist > DG01734  Sulfonylurea
Drug groups > Antidiabetic agent > DG02044  Hypoglycemic agent > DG01734  Sulfonylurea
Drug classes > Antidiabetic agent > DG01734  Sulfonylurea
Drug classes > Antidiabetic agent > DG02044  Hypoglycemic agent
Target-based classification of drugs > Transporters > ABC transporters > ABCC subfamily > ABCC8 (SUR1)
Drugs listed in the Japanese Pharmacopoeia > Chemicals

## Comment
Sulfonylurea
Therapeutic category: 3961
ATC code: A10BB09
Product: D01599<JP>

## Cross-references
CAS: 21187-98-4
PubChem: 7848662
PDB-CCD: GCZ[PDBj]
LigandBox: D01599
NIKKAJI: J3.151H
